Caption: Models of RAF activation and inhibition, (a) In cells with mutated BRAF (BrV600E), RAS is inactive, cytoplasmic and unable to induce RAF dimerization. MEK phosphorylation and activation occur almost exclusively via BRAFV600E and thus are effectively silenced by a selective BRAF inhibitor (blue circle). This would explain the dramatic tumor shrinkage early in treatment with vemurafenib. In some cells with wild-type BRAF, RAS is activated (RAS*-GTP), presumably by mutagenesis (e.g. NRAS mutations) or other upstream receptor events. There are at least two models of signal transduction in these RAS-stimulated tumors. In the transactivation model (b), active RAS*-GTP mobilizes to the membrane and induces homodimerization or heterodimerization of wild-type BRAF and CRAF proteins (Br/Cr), which in turn initiates signaling. At low concentrations, an ATP-competitive RAF inhibitor may occupy the active site of one of the RAF protomers. Inhibitor binding to the active site of one RAF kinase induces a conformational change that facilitates transactivation of the other RAF molecule in the dimer; therefore, there is paradoxical enhancement of MEK/ERK signaling through the uninhibited partner. At higher inhibitor concentrations, both RAF molecules are inhibited and MEK/ERK signaling is completely abolished. In the translocation model (c), wild-type BRAF (Br) remains largely inactive in the cytoplasm owing to autoinhibitory signals. Activated RAS*-GTP triggers MAPK signaling through CRAF (Cr). When wild-type BRAF binds a selective ATP-competitive BRAF inhibitor, the BRAF molecule is recruited to the membrane, thereby enhancing the RAS*-GTP/CRAF interaction and signaling (as in b). With pan-RAF inhibitors, wild-type BRAF may still enhance the RAS*-GTP/CRAF interaction, but MEK/ERK signaling is suppressed because CRAF activity itself is concurrently abrogated by inhibitor binding. In situations in which CRAF harbors a gatekeeper mutation, such as p.Thr421Asn (CrT421N), a pan-RAF agent inhibits BRAF, which then transactivates CRAFT421N; however, CRAFT421N is not inhibited by the pan-RAF agent because the mutation prevents drug binding. Both models suggest mechanisms by which BRAF inhibition may lead to increased stimulation of CRAF in RAS-mutated cells or growth-factor-stimulated cells, (d) Mechanisms of BRAF inhibitor resistance include activation of receptor tyrosine kinases (RTKs) such as PDGFR and IGF1R, CRAF and other protein kinases (e.g. COT), along with mutational activation of NRAS and MEK (MEK*).
Paper: Targeting the RAS pathway in melanoma. Zhenyu Ji, et al. Trends Mol Med. ;18(1):27-35. PMC3759017, F3
Pathway figure: Models of RAF activation and inhibition, (a) In cells with mutated BRAF (BrV600E), RAS is inactive, cytoplasmic and unable to induce RAF dimerization
